Reaction: H+ + NADPH + Reduced glutathione + Cyanocob(III)alamin <-> NADP+ + Cyanide + Glutathionylcobalamin (SABIO-RK)
MetaNetX Reaction: MNXR131084

Rattus norvegicus: Transferring alkyl or aryl groups, other than methyl groups (EC 2.5.1). Source: Identification and characterization of two enzymes involved in the intracellular metabolism of cobalamin. Cyanocobalamin beta-ligand transferase and microsomal cob(III)alamin reductase (PMID 8507652).
  Cyanocob(III)alamin + Reduced glutathione + H+ + NADPH => Cyanide + NADP+ + Glutathionylcobalamin; tissue liver; cofactor FAD; rate law Michaelis-Menten; pH 7.2, 35 °C; concentration(NADPH) 0.001 M, concentration(Cyanocob(III)alamin) 2e-06 to 2.5e-05 M, concentration(unknown compound) 0.001 mg/ml, concentration(Reduced glutathione) 2e-05 M, Vmax 5.333e-09 mol s^-1 g^-1, Km(Cyanocob(III)alamin) 1.45e-05 M, concentration(FAD) 0.0002 M
  NADPH + H+ + Cyanocob(III)alamin + Reduced glutathione => Glutathionylcobalamin + NADP+ + Cyanide; tissue liver; cofactor FAD; rate law Michaelis-Menten; pH 7.2, 35 °C; Vmax 5.167e-09 mol s^-1 g^-1, concentration(FAD) 0.0001 M, Km(NADPH) 1e-05 M, concentration(unknown compound) 0.001 mg/ml, concentration(Cyanocob(III)alamin) 2e-05 M, concentration(NADPH) 2e-06 to 3e-05 M, concentration(Reduced glutathione) 3e-05 M
  H+ + Cyanocob(III)alamin + Reduced glutathione + NADPH => Glutathionylcobalamin + NADP+ + Cyanide; tissue liver; cofactor FAD; rate law Michaelis-Menten; pH 7.2, 35 °C; concentration(unknown compound) 0.001 mg/ml, concentration(Reduced glutathione) 2.5e-06 to 2.5e-05 M, concentration(FAD) 0.0002 M, Vmax 5.167e-09 mol s^-1 g^-1, Km(Reduced glutathione) 2.2e-06 M, concentration(Cyanocob(III)alamin) 2e-05 M, concentration(NADPH) 0.001 M